PCSK5
Type: protein
Organism: Homo sapiens
Identifier: Q92824
Protein name: Proprotein convertase subtilisin/kexin type 5

Targets:
PCSK5 up-regulates the quantity of Neurophysin 1 by cleavage. PMID 11690596
PCSK5 up-regulates the quantity of Oxytocin by cleavage. PMID 11690596
PCSK5 down-regulates the quantity of OXT by cleavage. PMID 11690596